SynGO synapse annotation of Ppfia3
Organism: Mus musculus
Type: Gene Ontology causal activity model
Rationale: Wong et.al. use STED microscopy to demonstrate that Liprin a3 (gene product of PPFIA3) is localized at the presynaptic active zone. Liprin a3 closely colocalized with the active zone marker Bassoon. (figure 1C,D) Specificity of the antibody for Liprin a3 is demonstrated in Figure 5A, where no signal was detected in liprin a3 knockout cultures.. Experimental description: Primary mouse hippocampal cultures were generated from newborns as previously described (20), and all analyses were performed at DIV 14-17.
Gene products: Ppfia3

Annotated activities:
1. activity of Ppfia3 [PMID 29439199]
   occurs in: presynaptic active zone cytoplasmic component (part of glutamatergic synapse (part of hippocampal formation)) [PMID 29439199]